Kinetic measurements of one enzymatic reaction
Bos taurus: heme oxygenase (EC 1.14.14.18), HMOX1 (Q5E9F2). Source: Purification and properties of bovine spleen heme oxygenase. Amino acid composition and sites of action of inhibitors of heme oxidation (PMID 6806282).
  forward direction; tissue spleen; pH 7.5, 37 °C; concentration(NADPH) 0 to 0.0008 M, concentration(Heme) 0 to 2e-05 M, concentration(unknown compound) 0.1 to 0.2 mg/ml, Km(Heme) 9.3e-07 M, kcat 0.05833 mol s^-1 mol^-1, Km(NADPH) 2.3e-05 M
  forward direction; tissue spleen; inhibited by Co-protoporphyrin IX; rate law Competitive inhibition; pH 7.5, 37 °C; concentration(Heme) 2e-06 to 2e-05 M, concentration(NADPH) 0.0008 M, concentration(unknown compound) 0.1 to 0.2 mg/ml, Ki(Co-protoporphyrin IX) 8.2e-08 M
  forward direction; tissue spleen; inhibited by Sn-protoporphyrin IX; rate law Competitive inhibition; pH 7.5, 37 °C; concentration(unknown compound) 0.1 to 0.2 mg/ml, concentration(Heme) 2e-06 to 1e-05 M, concentration(NADPH) 0.0008 M, Ki(Sn-protoporphyrin IX) 3.3e-08 M
  forward direction; tissue spleen; inhibited by Zinc protoporphyrin-9; rate law Competitive inhibition; pH 7.5, 37 °C; concentration(unknown compound) 0.1 to 0.2 mg/ml, concentration(Heme) 2e-06 to 1e-05 M, Ki(Zinc protoporphyrin-9) 1.3e-07 M, concentration(NADPH) 0.0008 M
Bos taurus: heme oxygenase (EC 1.14.14.18), HMOX1 (Q5E9F2). Source: The oxidative degradation of heme c by the microsomal heme oxygenase system (PMID 6806285).
  forward direction; tissue spleen; rate law Michaelis-Menten; pH 7.5, 37 °C; Km(Heme) 9e-07 M, concentration(NADPH) 0.0008 M, concentration(Heme) 2.5e-06 to 8e-05 M, concentration(unknown compound) 0.001 katal l^-1, Vmax 1.667e-11 mol/s
Gallus gallus: heme oxygenase (EC 1.14.14.18), HMOX1 (P14791). Source: Purification and characterization of heme oxygenase from chick liver. Comparison of the avian and mammalian enzymes (PMID 2158889).
  forward direction; tissue liver; rate law Michaelis-Menten; pH 7.4, 37 °C; kcat 0.32 s^-1, concentration(unknown compound) 5.833e-09 M s^-1, concentration(Heme) 2e-06 to 4.5e-05 M, Vmax 9.667e-06 ± 7.333e-07 mol s^-1 g^-1, concentration(NADPH) 0.001 M, Km(Heme) 3.8e-06 ± 5e-07 M
  forward direction; tissue liver; rate law Michaelis-Menten; pH 7.4, 37 °C; concentration(Heme) 2e-06 to 4.5e-05 M, concentration(unknown compound) 5.833e-09 M s^-1, concentration(NADPH) 0.001 M, Km(Heme) 5e-06 ± 8e-07 M
  forward direction; tissue liver; rate law Michaelis-Menten; pH 7.4, 37 °C; concentration(NADPH) 2.5e-06 to 0.0001 M, Km(NADPH) 6.1e-06 ± 4e-07 M, concentration(Heme) 4.2e-05 M, concentration(unknown compound) 5.833e-09 M s^-1
Rattus norvegicus: heme oxygenase (EC 1.14.14.18). Source: Solubilization and partial purification of heme oxygenase from rat liver (PMID 18477).
  forward direction; tissue liver; rate law Michaelis-Menten; pH 7.5; concentration(unknown compound) 0.04 mg/ml, concentration(Heme) 4.5e-06 to 1.66e-05 M, Km(Heme) 4e-05 M, Vmax 4.611e-08 mol s^-1 g^-1
Rattus norvegicus: heme oxygenase (EC 1.14.14.18), Hmox1 (P06762). Source: Oxidation of heme c derivatives by purified heme oxygenase. Evidence for the presence of one molecular species of heme oxygenase in the rat liver (PMID 6809753).
  forward direction; tissue liver; rate law Michaelis-Menten; pH 7.4, 37 °C; concentration(Heme) 4e-07 to 6.5e-06 M, concentration(unknown compound) 0.003 mg/ml, Km(Heme) 9e-07 M, concentration(NADPH) 0.0004 M

Reaction: 3 NADPH + 3 O2 + Heme <-> 3 H2O + 3 NADP+ + Fe2+ + Carbon monoxide + Biliverdin (SABIO-RK)
MetaNetX Reaction: MNXR100681